MNXR171541: reaction in the MetaNetX namespace

Reaction: (+)-artemisinate (MNXM13415) + 2 H(+) (MNXM1) + NADPH (MNXM738702) = NADP(+) (MNXM5) + (+)-artemisinic aldehyde (MNXM8320) + H2O (WATER)
Mass and charge balanced.
Compounds:
- (+)-artemisinate (MNXM13415; chebi:64782), C15H21O2, charge -1, SMILES C=C(C(=O)[O-])[C@@H]1CC[C@@H](C)[C@@H]2CCC(C)=C[C@@H]21
- H(+) (MNXM1; mnx:PROTON), H, charge 1, SMILES [H+]
- NADPH (MNXM738702; chebi:57783), C21H26N7O17P3, charge -4, SMILES NC(=O)C1=CN([C@@H]2O[C@H](COP(=O)([O-])OP(=O)([O-])OC[C@H]3O[C@@H](N4C=NC5=C4N=CN=C5N)[C@H](OP(=O)([O-])[O-])[C@@H]3O)[C@@H](O)[C@H]2O)C=CC1
- NADP(+) (MNXM5; chebi:58349), C21H25N7O17P3, charge -3, SMILES NC(=O)C1=CC=C[N+]([C@@H]2O[C@H](COP(=O)([O-])OP(=O)([O-])OC[C@H]3O[C@@H](N4C=NC5=C4N=CN=C5N)[C@H](OP(=O)([O-])[O-])[C@@H]3O)[C@@H](O)[C@H]2O)=C1
- (+)-artemisinic aldehyde (MNXM8320; chebi:64688), C15H22O, charge 0, SMILES C=C(C=O)[C@@H]1CC[C@@H](C)[C@@H]2CCC(C)=C[C@@H]21
- H2O (WATER; mnx:WATER), H2O, charge 0, SMILES [H]O[H]

The same reaction in each source database:
- Rhea 60680: (+)-artemisinic aldehyde + NADP(+) + H2O = (+)-artemisinate + NADPH + 2 H(+)
